LHX6: pathway-derived functional interactions
Reactome functional interaction network. Organism: Homo sapiens.

LHX6 is acted on by [expression control] EP300.